A drug

Properties
  Formula: C9H13N3O4
  Exact mass: 227.0906
  Mol weight: 227.22

Efficacy
  Methabolic disease therapeutic agent

Targets
  TK2

Pathways of the targets
  Pyrimidine metabolism (hsa00240)
  Drug metabolism - other enzymes (hsa00983)
  Nucleotide metabolism (hsa01232)

The drug described above: Doxecitine (USAN/INN)
KEGG drug D12465

Classification
  Target-based classification of drugs > Enzymes > Transferases (EC2) > Phosphotransferase > TK2

Comment
  Treatment of thymidine kinase 2 deficiency
  Same as: C00881

Cross-references
  CAS: 951-77-9
  PubChem: 497620878
  PDB-CCD: DCZ[PDBj]
